Text mining of the figure suggests these Homo sapiens genes: IL33, ST2, SIGIRR, MYD88, IRAK4, TRAF6, JAK2
Text mining of the figure suggests these Mus musculus genes: Sigirr, Myd88, Irak4, Traf6, Jak2

Caption: IL-33/ST2 signaling pathway. IL-33 is the ligand for ST2. It activates the ST2L/IL-1RAcP dimers or is neutralized by binding to sST2. The interaction of IL-33 with ST2 leads to the recruitment of the myeloid differentiation primary-response protein 88 (MyD88), IL-1R-associated kinase 1 (IRAK1) and IRAK4, which result in the activation of at least two independent pathways: the transcription factor nuclear factor-κB (NF-κB) and the mitogen-activated protein kinase (MAPK) pathway, ultimately induce related gene expression. It induces the production of IL-2, IL-5, IL-13, TNF-α, and IFN-γ. IL-33 can also combine with single Ig IL-1R-related molecule (SIGIRR), which seems as an inhibitor of IL-33/ST2 pathway.
Paper: Role of IL-33 and Its Receptor in T Cell-Mediated Autoimmune Diseases. Qing Zhao, et al. Biomed Res Int. 2014;2014:587376. PMC4084552, F1
Pathway figure: IL-33/ST2 signaling pathway
